Humoral IL-6-mediated inflammation in triggering EC damage
Potential Role of Humoral IL-6 Cytokine in Mediating Pro-Inflammatory Endothelial Cell Response in Amyotrophic Lateral Sclerosis. Svitlana Garbuzova-Davis, et al. Int J Mol Sci. 2018 Feb;19(2):423. PMC5855645, F3

Schematic diagram proposed mechanism of humoral IL-6-mediated inflammation in triggering EC damage. (A) The IL-6 cytokine is an important anti-inflammatory protein for regulation of cell survival by binding to the cell membrane receptor IL-6R/gp130 complex leading to activation of JAK, subsequent activation of other signal transduction molecules which influences nuclear gene transcription (down arrow) via the classic signaling pathway; (B) Excessive sIL-6R (up arrow) in the blood, resultant of cleavage from the membrane (shedding) or de novo synthesis, could bind to excess IL-6 and form IL-6/sIL-6R/gp130 complex on ECs. This complex formation on the EC membrane would result in the activation of signal transduction kinases and induce a pro-inflammatory response by activating the trans-signaling pathway.

Candidate Homo sapiens genes, from OCR of the figure and alias matching: MAPK1, PIK3R6, MAPK3, JAK3, MAPK14, JAK2, PIK3CA, MAPK12, STAT2, PIK3R4, STAT4, TYK2, STAT5B, STAT3, STAT5A, MAPK13, STAT6, IL6R, JAK1, MAPK9, IL6, PIK3R5, MAPK11, PIK3CB, MAPK8, PIK3R3, PIK3CD, STAT1, PIK3CG, MAPK10
